Pathway figure: CASP-Model Sepsis Triggers Systemic Innate Immune Responses Revealed by the Systems-Level Signaling Pathways
Paper: CASP-Model Sepsis Triggers Systemic Innate Immune Responses Revealed by the Systems-Level Signaling Pathways. Hannan Ai, et al. Front Immunol. 2022;13:907646. PMC9238352, F4
Candidate Homo sapiens genes, from OCR of the figure and alias matching: LBP, LTA, LTB, TNF, POR, BCR, EDAR, TRADD, 100187907, LAT, CYLD, CA1, BID, CS, TAF1A, ATM, XIAP
Candidate Mus musculus genes, from OCR of the figure and alias matching: Lbp, Lta, Ltb, Tnf, Por, Bcr, Bgb, Edar, Em, Tradd, Traf2, Lat, Cyld, ba, sc, Bid, Cs, Taf1a, da, Atm, Xiap, bd, Sig, Mp

Caption: Comparison on the rendered NF-κB signaling pathway (mmu04064). (A) GSE24327_A; (B) GSE24327_B; (C) GSE24327_C.
